Pathway figure: BRAF Mutation in Colorectal Cancers: From Prognostic Marker to Targetable Mutation
Paper: PMC7694028
Candidate Homo sapiens genes, from OCR of the figure and alias matching: EGF, EGFR, BRAF
